MNXR179253: Na:D-Tartrate symport

Reaction: Na(+) [side 1] + (S,S)-tartrate [side 1] = Na(+) [side 2] + (S,S)-tartrate [side 2]
Mass and charge balanced. Transport between compartments.
Compounds:
- Na(+) (MNXM27; chebi:29101), Na, charge 1, SMILES [Na+]
- (S,S)-tartrate (MNXM7948; chebi:30927), C4H4O6, charge -2, SMILES O=C([O-])[C@@H](O)[C@H](O)C(=O)[O-]

The same reaction in each source database:
- ModelSEED rxn30525 (Na:D-Tartrate symport; TARTRDt4): Na+ [outside] + (S,S)-Tartaric acid [outside] = Na+ [inside] + (S,S)-Tartaric acid [inside]
